Pathway figure: Proposed AKAP12 signaling downstream of B2‐AR
Paper: AKAP12 Signaling Complex: Impacts of Compartmentalizing cAMP‐Dependent Signaling Pathways in the Heart and Various Signaling Systems. Hanan Qasim, et al. J Am Heart Assoc. 2020 Jul 7;9(13):e016615. PMC7670535, F4

Caption: Proposed AKAP12 signaling downstream of β2‐AR. AKAP12 scaffolds multiple kinases, in addition to polybasic domains, which control its interactions and signaling. Under the unstimulated β2‐AR state, AKAP12 is found mainly within the cytoplasm. However, when β2‐AR is stimulated, the polybasic domains found within the AKAP12 signalosome targets the complex to the cell membrane. This colocalization of the signalosome facilitates a stable binding of β2‐AR and AKAP12. Activation of PKA is associated with increased levels of cAMP in its proximity. β2‐AR stimulation induces local increases of cAMP. AKAP12 is important for PKA activation through scaffolding and collocating PKA near areas of high cAMP levels. The active form of PKA phosphorylates multiple downstream molecules, such as CREB (cellular transcription factor), SRC (tyrosine kinase), and GRK (G protein kinases), all playing a role in downstream signaling of β2‐AR. Importantly, PKA phosphorylates AKAP12, which stabilizes the interaction between AKAP12 and the β2‐AR, even during post‐internalization of the receptor. On the other hand, phosphorylation of AKAP12 by PKC decreases AKAP12–PKC scaffolding (1), inhibits the PKC‐Raf/MEK/ERK pathway (2), and induces translocation of the AKAP12/PKA/β2‐AR complex to the perinuclear space (3). AKAP indicates A‐kinase anchoring protein; β2‐AR, β2‐adrenergic receptor; ATP, adenosine triphosphate; cAMP, cyclic adenosine monophosphate; CREB, cellular transcription factor; EPAC, exchange protein directly activated by cAMP; ERK, extracellular signal–regulated kinase; GRK, G protein kinase; MEK, mitogen‐activated protein kinase; PDE4, phosphodiesterase‐4; PKA, protein kinase A; PKC, protein kinase C; PM, plasma membrane; Raf, rapidly accelerated fibrosarcoma; and SRC, tyrosine kinase.
